Reaction: GTP (MNXM1103553) + H(+) (MNXM1) + formate (MNXM39) = CO2 (MNXM13) + dGTP (MNXM344) + H2O (WATER)
Mass and charge balanced.

The same reaction in each source database:
- KEGG: GTP + Formate <=> dGTP + CO2 + H2O
- MetaCyc: formate + GTP + H+ => dGTP + CO2 + H2O
- Rhea: formate + GTP + H(+) = dGTP + CO2 + H2O

Names: GTP:formate 2'-oxidoreductase; ribonucleoside-triphosphate reductase (formate)
EC numbers: 1.1.98.6 (ribonucleoside-triphosphate reductase (formate))
Source identifiers: KEGG R11633, MetaCyc RXN0-746, Rhea 51624
MetaNetX MNXR123414
